Reaction: 11alpha-hydroxy-beta-amyrin,[reduced NADPH---hemoprotein reductase]:oxygen 11-oxidoreductase
KEGG reaction R09816

Equation:
11alpha-Hydroxy-beta-amyrin + [Reduced NADPH---hemoprotein reductase] + Oxygen <=> 11-Oxo-beta-amyrin + 2 H2O + [Oxidized NADPH---hemoprotein reductase]

Compounds:
* H2O (C00001, H2O)
* Oxygen (C00007, O2)
* [Reduced NADPH---hemoprotein reductase] (C03024)
* [Oxidized NADPH---hemoprotein reductase] (C03161)
* 11alpha-Hydroxy-beta-amyrin (C19942)
* 11-Oxo-beta-amyrin (C19943, C30H48O2)

Substrate-product pairs:
* 11alpha-Hydroxy-beta-amyrin / 11-Oxo-beta-amyrin (RC00206)

Enzymes:
* beta-amyrin 11-oxidase (EC 1.14.14.152)
* Transferred to 1.14.14.152 (EC 1.14.13.134)

Orthologs:
* beta-amyrin 11-oxidase (CYP88D6, K17875)

Comment:
* the second step of two-step reaction (see R09817, R09815+R09816)

Cross-references:
* RHEA: 31722
